C1y-C4a:N1c+N1x+*-*+*+O4a:C5x-C6a; C5x-C6a:N1y+*-*+O6a:C1y+O5x-C4a+O6a
KEGG reaction class RC01791 (atom-type changes at the reaction centre, the different atoms and the matched atoms)

Substrate-product pairs:
* Glyoxylate / 3,6,8-Trimethylallantoin

Reactions:
* 3,6,8-Trimethylallantoin + 2 H2O <=> N,N'-Dimethylurea + N-Methylurea + Glyoxylate (R07982)
